Phlda2 (MGI:MGI:1202307)
Organism: Mus musculus
Type: Gene Ontology causal activity model

Annotated activities:
- Phlda2 acts causally upstream of or within regulation of gene expression (occurs in placenta) [PMID 19884348]
- Phlda2 acts causally upstream of or within regulation of cell migration [PMID 19884348]
- Phlda2 acts causally upstream of or within carbohydrate storage (primary input glycogen) [PMID 19884348]
- Phlda2 acts causally upstream of or within placenta development (results in development of placenta) [PMID 19884348]
- Phlda2 acts causally upstream of or within animal organ morphogenesis [PMID 12032310]
- Phlda2 acts causally upstream of or within regulation of spongiotrophoblast cell proliferation [PMID 26476147]
- Phlda2 acts causally upstream of or within regulation of embryonic development [PMID 19884348]
- Phlda2 acts causally upstream of or within obsolete regulation of growth hormone activity [PMID 26476147]
Other statements:
- Phlda2 (located in cytoplasm) [PMID 12032310]